Compound: Swertiajaponin
KEGG compound C10187

## Properties
* Formula: C22H22O11
* Exact mass: 462.1162
* Mol weight: 462.40

## Classification
* Lipids > PK  Polyketides > PK12 Flavonoids > PK1211 Flavones and Flavonols
* Phytochemical compounds > Flavonoids > Flavonoids > Flavones
* Glycosides > C-glycosides

## Cross-references
* CAS: 6980-25-2
* PubChem: 12373
* LIPIDMAPS: LMPK12111030
* KNApSAcK: C00001102
* NIKKAJI: J15.605A
